Type: chemical
Organism: Homo sapiens

Targets:
- [this chemical] up-regulates the activity of ESR1 by chemical activation. PMID 23764977
- [this chemical] up-regulates the activity of ESR2 by chemical activation. PMID 23764977
- [this chemical] up-regulates the activity of PPARA by chemical activation. PMID 16731579, PMID 35370244
- [this chemical] up-regulates the activity of PPARG by chemical activation. PMID 16731579
- [this chemical] down-regulates the activity of AR by chemical inhibition. PMID 23764977

Regulator: perfluorooctanoic acid
Identifier: CHEBI:35549